iEC1372_W3110: Glycerophospholipid metabolism (part 2 of 2)
Organism: Escherichia coli str. K-12 substr. W3110
248 reactions and 26 genes.
The model file names no subsystems; reactions are grouped by the subsystem or pathway that their identifiers have in BiGG, VMH, KEGG or MetaCyc, so a group may be only a fragment of its pathway.

- H2O + 1,2-ditetradecanoyl-sn-glycerol 3-phosphate => 2-tetradecanoyl-sn-glycerol 3-phosphate + Tetradecanoate (n-C14:0) in the periplasm. Phospholipase A1 (phosphatidate, n-C14:0) (periplasm) (EC 3.1.1.32), encoded by Y7U_RS17950. MetaNetX MNXR102968.
- H2O + 1,2-ditetradecanoyl-sn-glycerol 3-phosphate => 1-tetradecanoyl-sn-glycerol 3-phosphate + H+ + Tetradecanoate (n-C14:0) in the periplasm. Phospholipase A2 (phosphatidate, n-C14:0) (periplasm) (EC 3.1.1.4), encoded by Y7U_RS17950. MetaNetX MNXR102990.
- 1-tetradecanoyl-sn-glycerol 3-phosphate + H2O => Glycerol 3-phosphate + H+ + Tetradecanoate (n-C14:0) in the periplasm. Lysophospholipase L1 (2-acylglycerophosphotidate, n-C14:0) (periplasm) (EC 3.1.1.5), encoded by Y7U_RS02540. MetaNetX MNXR101142.
- H2O + Phosphatidylglycerol (ditetradecanoyl, n-C14:0) => 2-Acyl-sn-glycero-3-phosphoglycerol (n-C14:0) + H+ + Tetradecanoate (n-C14:0) in the periplasm. Phospholipase A1 (phosphatidylglycerol, n-C14:0) (periplasm), encoded by Y7U_RS17950. MetaNetX MNXR102982.
- H2O + Phosphatidylglycerol (ditetradecanoyl, n-C14:0) => 1-Acyl-sn-glycero-3-phosphoglycerol (n-C14:0) + H+ + Tetradecanoate (n-C14:0) in the periplasm. Phospholipase A2 (phosphatidylglycerol, n-C14:0) (periplasm), encoded by Y7U_RS17950. MetaNetX MNXR103004.
- 1-Acyl-sn-glycero-3-phosphoglycerol (n-C14:0) + H2O => Glycerophosphoglycerol + H+ + Tetradecanoate (n-C14:0) in the periplasm. Lysophospholipase L1 (2-acylglycerophosphoglycerol, n-C14:0) (periplasm), encoded by Y7U_RS02540. MetaNetX MNXR101156.
- Glycerophosphoglycerol + H2O => Glycerol 3-phosphate + Glycerol + H+ in the periplasm. Glycerophosphodiester phosphodiesterase (Glycerophosphoglycerol) (EC 3.1.4.46), encoded by glpQ. MetaNetX MNXR100413.
- 2 Phosphatidylglycerol (didodecanoyl, n-C12:0) <=> Cardiolipin (tetradodecanoyl, n-C12:0) + Glycerol in the periplasm. Cardiolipin synthase (periplasmic, n-C12:0), encoded by Y7U_RS04105 or cls. MetaNetX MNXR96781.
- Cardiolipin (tetradodecanoyl, n-C12:0) + H2O => H+ + 1,2-didodecanoyl-sn-glycerol 3-phosphate + Phosphatidylglycerol (didodecanoyl, n-C12:0) in the periplasm. Cardiolipin hydrolase (periplasm, n-C12:0), no gene assigned. MetaNetX MNXR96774.
- H2O + 1,2-didodecanoyl-sn-glycerol 3-phosphate => 1,2-Diacyl-sn-glycerol (didodecanoyl, n-C12:0) + Phosphate in the periplasm. Phosphatidate phosphatase (periplasmic, n-C12:0), encoded by Y7U_RS06700. MetaNetX MNXR102347.
- H2O + 1,2-didodecanoyl-sn-glycerol 3-phosphate => 2-dodecanoyl-sn-glycerol 3-phosphate + Dodecanoate (n-C12:0) in the periplasm. Phospholipase A1 (phosphatidate, n-C12:0) (periplasm) (EC 3.1.1.32), encoded by Y7U_RS17950. MetaNetX MNXR102967.
- H2O + 1,2-didodecanoyl-sn-glycerol 3-phosphate => 1-dodecanoyl-sn-glycerol 3-phosphate + Dodecanoate (n-C12:0) + H+ in the periplasm. Phospholipase A2 (phosphatidate, n-C12:0) (periplasm) (EC 3.1.1.4), encoded by Y7U_RS17950. MetaNetX MNXR102989.
- 1-dodecanoyl-sn-glycerol 3-phosphate + H2O => Dodecanoate (n-C12:0) + Glycerol 3-phosphate + H+ in the periplasm. Lysophospholipase L1 (2-acylglycerophosphotidate, n-C12:0) (periplasm) (EC 3.1.1.5), encoded by Y7U_RS02540. MetaNetX MNXR101141.
- H2O + Phosphatidylglycerol (didodecanoyl, n-C12:0) => 2-Acyl-sn-glycero-3-phosphoglycerol (n-C12:0) + Dodecanoate (n-C12:0) + H+ in the periplasm. Phospholipase A1 (phosphatidylglycerol, n-C12:0) (periplasm), encoded by Y7U_RS17950. MetaNetX MNXR102981.
- H2O + Phosphatidylglycerol (didodecanoyl, n-C12:0) => 1-Acyl-sn-glycero-3-phosphoglycerol (n-C12:0) + Dodecanoate (n-C12:0) + H+ in the periplasm. Phospholipase A2 (phosphatidylglycerol, n-C12:0) (periplasm), encoded by Y7U_RS17950. MetaNetX MNXR103003.
- 1-Acyl-sn-glycero-3-phosphoglycerol (n-C12:0) + H2O => Dodecanoate (n-C12:0) + Glycerophosphoglycerol + H+ in the periplasm. Lysophospholipase L1 (2-acylglycerophosphoglycerol, n-C12:0) (periplasm), encoded by Y7U_RS02540. MetaNetX MNXR101155.
- 2 Phosphatidylglycerol (ditetradec-7-enoyl, n-C14:1) <=> Cardiolipin (tetratetradec-7-enoyl, n-C14:1) + Glycerol in the periplasm. Cardiolipin synthase (periplasmic, n-C14:1), encoded by Y7U_RS04105 or cls. MetaNetX MNXR96783.
- Cardiolipin (tetratetradec-7-enoyl, n-C14:1) + H2O => H+ + 1,2-ditetradec-7-enoyl-sn-glycerol 3-phosphate + Phosphatidylglycerol (ditetradec-7-enoyl, n-C14:1) in the periplasm. Cardiolipin hydrolase (periplasm, n-C14:1), no gene assigned. MetaNetX MNXR96776.
- H2O + 1,2-ditetradec-7-enoyl-sn-glycerol 3-phosphate => 1,2-Diacyl-sn-glycerol (ditetradec-7-enoyl, n-C14:1) + Phosphate in the periplasm. Phosphatidate phosphatase (periplasmic, n-C14:1), encoded by Y7U_RS06700. MetaNetX MNXR102349.
- H2O + 1,2-ditetradec-7-enoyl-sn-glycerol 3-phosphate => 2-tetradec-7-enoyl-sn-glycerol 3-phosphate + Tetradecenoate (n-C14:1) in the periplasm. Phospholipase A1 (phosphatidate, n-C14:1) (periplasm) (EC 3.1.1.32), encoded by Y7U_RS17950. MetaNetX MNXR102969.
- H2O + 1,2-ditetradec-7-enoyl-sn-glycerol 3-phosphate => 1-tetradec-7-enoyl-sn-glycerol 3-phosphate + H+ + Tetradecenoate (n-C14:1) in the periplasm. Phospholipase A2 (phosphatidate, n-C14:1) (periplasm) (EC 3.1.1.4), encoded by Y7U_RS17950. MetaNetX MNXR102991.
- 1-tetradec-7-enoyl-sn-glycerol 3-phosphate + H2O => Glycerol 3-phosphate + H+ + Tetradecenoate (n-C14:1) in the periplasm. Lysophospholipase L1 (2-acylglycerophosphotidate, n-C14:1) (periplasm) (EC 3.1.1.5), encoded by Y7U_RS02540. MetaNetX MNXR101143.
- H2O + Phosphatidylglycerol (ditetradec-7-enoyl, n-C14:1) => 1-Acyl-sn-glycero-3-phosphoglycerol (n-C14:1) + H+ + Tetradecenoate (n-C14:1) in the periplasm. Phospholipase A2 (phosphatidylglycerol, n-C14:1) (periplasm), encoded by Y7U_RS17950. MetaNetX MNXR103005.
- 1-Acyl-sn-glycero-3-phosphoglycerol (n-C14:1) + H2O => Glycerophosphoglycerol + H+ + Tetradecenoate (n-C14:1) in the periplasm. Lysophospholipase L1 (2-acylglycerophosphoglycerol, n-C14:1) (periplasm), encoded by Y7U_RS02540. MetaNetX MNXR101157.
- H2O + Phosphatidylglycerol (ditetradec-7-enoyl, n-C14:1) => 2-Acyl-sn-glycero-3-phosphoglycerol (n-C14:1) + H+ + Tetradecenoate (n-C14:1) in the periplasm. Phospholipase A1 (phosphatidylglycerol, n-C14:1) (periplasm), encoded by Y7U_RS17950. MetaNetX MNXR102983.
- 2 Phosphatidylglycerol (dihexadecanoyl, n-C16:0) <=> Cardiolipin (tetrahexadecanoyl, n-C16:0) + Glycerol in the periplasm. Cardiolipin synthase (periplasmic, n-C16:0), encoded by Y7U_RS04105 or cls. MetaNetX MNXR96784.
- Cardiolipin (tetrahexadecanoyl, n-C16:0) + H2O => H+ + 1,2-dihexadecanoyl-sn-glycerol 3-phosphate + Phosphatidylglycerol (dihexadecanoyl, n-C16:0) in the periplasm. Cardiolipin hydrolase (periplasm, n-C16:0), no gene assigned. MetaNetX MNXR96777.
- H2O + 1,2-dihexadecanoyl-sn-glycerol 3-phosphate => 1,2-Diacyl-sn-glycerol (dihexadecanoyl, n-C16:0) + Phosphate in the periplasm. Phosphatidate phosphatase (periplasmic, n-C16:0) (EC 3.1.3.4), encoded by Y7U_RS06700. MetaNetX MNXR102350.
- H2O + 1,2-dihexadecanoyl-sn-glycerol 3-phosphate => 2-hexadecanoyl-sn-glycerol 3-phosphate + Hexadecanoate (n-C16:0) in the periplasm. Phospholipase A1 (phosphatidate, n-C16:0) (periplasm) (EC 3.1.1.32), encoded by Y7U_RS17950. MetaNetX MNXR102970.
- H2O + 1,2-dihexadecanoyl-sn-glycerol 3-phosphate => 1-hexadecanoyl-sn-glycerol 3-phosphate + H+ + Hexadecanoate (n-C16:0) in the periplasm. Phospholipase A2 (phosphatidate, n-C16:0) (periplasm) (EC 3.1.1.4), encoded by Y7U_RS17950. MetaNetX MNXR102992.
- 1-hexadecanoyl-sn-glycerol 3-phosphate + H2O => Glycerol 3-phosphate + H+ + Hexadecanoate (n-C16:0) in the periplasm. Lysophospholipase L1 (2-acylglycerophosphotidate, n-C16:0) (periplasm) (EC 3.1.1.5), encoded by Y7U_RS02540. MetaNetX MNXR101144.
- Applipoprotein + Phosphatidylglycerol (dihexadecanoyl, n-C16:0) => 2-Acyl-sn-glycero-3-phosphoglycerol (n-C16:0) + Lipoprotein in the periplasm. Apolipoprotein N-acyltransferase (phosphatidylglycerol, periplasm), encoded by lnt and Y7U_RS08790. MetaNetX MNXR95784.
- H2O + Phosphatidylglycerol (dihexadecanoyl, n-C16:0) => 1-Acyl-sn-glycero-3-phosphoglycerol (n-C16:0) + H+ + Hexadecanoate (n-C16:0) in the periplasm. Phospholipase A2 (phosphatidylglycerol, n-C16:0) (periplasm), encoded by Y7U_RS17950. MetaNetX MNXR103006.
- 1-Acyl-sn-glycero-3-phosphoglycerol (n-C16:0) + H2O => Glycerophosphoglycerol + H+ + Hexadecanoate (n-C16:0) in the periplasm. Lysophospholipase L1 (2-acylglycerophosphoglycerol, n-C16:0) (periplasm), encoded by Y7U_RS02540. MetaNetX MNXR101158.
- H2O + Phosphatidylglycerol (dihexadecanoyl, n-C16:0) => 2-Acyl-sn-glycero-3-phosphoglycerol (n-C16:0) + H+ + Hexadecanoate (n-C16:0) in the periplasm. Phospholipase A1 (phosphatidylglycerol, n-C16:0) (periplasm), encoded by Y7U_RS17950. MetaNetX MNXR102984.
- 2 Phosphatidylglycerol (dihexadec-9-enoyl, n-C16:1) <=> Cardiolipin (tetrahexadec-9-enoyl, n-C16:1) + Glycerol in the periplasm. Cardiolipin synthase (periplasmic, n-C16:1), encoded by cls or Y7U_RS04105. MetaNetX MNXR96786.
- Cardiolipin (tetrahexadec-9-enoyl, n-C16:1) + H2O => H+ + 1,2-dihexadec-9-enoyl-sn-glycerol 3-phosphate + Phosphatidylglycerol (dihexadec-9-enoyl, n-C16:1) in the periplasm. Cardiolipin hydrolase (periplasm, n-C16:1), no gene assigned. MetaNetX MNXR96778.
- H2O + 1,2-dihexadec-9-enoyl-sn-glycerol 3-phosphate => 1,2-Diacyl-sn-glycerol (dihexadec-9-enoyl, n-C16:1) + Phosphate in the periplasm. Phosphatidate phosphatase (periplasmic, n-C16:1), encoded by Y7U_RS06700. MetaNetX MNXR102353.
- H2O + 1,2-dihexadec-9-enoyl-sn-glycerol 3-phosphate => 2-hexadec-9-enoyl-sn-glycerol 3-phosphate + Hexadecenoate (n-C16:1) in the periplasm. Phospholipase A1 (phosphatidate, n-C16:1) (periplasm), encoded by Y7U_RS17950. MetaNetX MNXR102971.
- H2O + 1,2-dihexadec-9-enoyl-sn-glycerol 3-phosphate => 1-hexadec-9-enoyl-sn-glycerol 3-phosphate + H+ + Hexadecenoate (n-C16:1) in the periplasm. Phospholipase A2 (phosphatidate, n-C16:1) (periplasm), encoded by Y7U_RS17950. MetaNetX MNXR102993.
- 1-hexadec-9-enoyl-sn-glycerol 3-phosphate + H2O => Glycerol 3-phosphate + H+ + Hexadecenoate (n-C16:1) in the periplasm. Lysophospholipase L1 (2-acylglycerophosphotidate, n-C16:1) (periplasm), encoded by Y7U_RS02540. MetaNetX MNXR101145.
- H2O + Phosphatidylglycerol (dihexadec-9-enoyl, n-C16:1) => 1-Acyl-sn-glycero-3-phosphoglycerol (n-C16:1) + H+ + Hexadecenoate (n-C16:1) in the periplasm. Phospholipase A2 (phosphatidylglycerol, n-C16:1) (periplasm), encoded by Y7U_RS17950. MetaNetX MNXR103007.
- 1-Acyl-sn-glycero-3-phosphoglycerol (n-C16:1) + H2O => Glycerophosphoglycerol + H+ + Hexadecenoate (n-C16:1) in the periplasm. Lysophospholipase L1 (2-acylglycerophosphoglycerol, n-C16:1) (periplasm), encoded by Y7U_RS02540. MetaNetX MNXR101159.
- H2O + Phosphatidylglycerol (dihexadec-9-enoyl, n-C16:1) => 2-Acyl-sn-glycero-3-phosphoglycerol (n-C16:1) + H+ + Hexadecenoate (n-C16:1) in the periplasm. Phospholipase A1 (phosphatidylglycerol, n-C16:1) (periplasm), encoded by Y7U_RS17950. MetaNetX MNXR102985.
- 2 Phosphatidylglycerol (dioctadecanoyl, n-C18:0) <=> Cardiolipin (tetraoctadecanoyl, n-C18:0) + Glycerol in the periplasm. Cardiolipin synthase (periplasmic, n-C18:0), encoded by Y7U_RS04105 or cls. MetaNetX MNXR96787.
- Cardiolipin (tetraoctadecanoyl, n-C18:0) + H2O => H+ + 1,2-dioctadecanoyl-sn-glycerol 3-phosphate + Phosphatidylglycerol (dioctadecanoyl, n-C18:0) in the periplasm. Cardiolipin hydrolase (periplasm, n-C18:0), no gene assigned. MetaNetX MNXR96779.
- H2O + 1,2-dioctadecanoyl-sn-glycerol 3-phosphate => 1,2-Diacyl-sn-glycerol (dioctadecanoyl, n-C18:0) + Phosphate in the periplasm. Phosphatidate phosphatase (periplasmic, n-C18:0), encoded by Y7U_RS06700. MetaNetX MNXR102354.
- H2O + 1,2-dioctadecanoyl-sn-glycerol 3-phosphate => 2-octadecanoyl-sn-glycerol 3-phosphate + Octadecanoate (n-C18:0) in the periplasm. Phospholipase A1 (phosphatidate, n-C18:0) (periplasm) (EC 3.1.1.32), encoded by Y7U_RS17950. MetaNetX MNXR102972.
- H2O + 1,2-dioctadecanoyl-sn-glycerol 3-phosphate => 1-octadecanoyl-sn-glycerol 3-phosphate + H+ + Octadecanoate (n-C18:0) in the periplasm. Phospholipase A2 (phosphatidate, n-C18:0) (periplasm) (EC 3.1.1.4), encoded by Y7U_RS17950. MetaNetX MNXR102994.
- 1-octadecanoyl-sn-glycerol 3-phosphate + H2O => Glycerol 3-phosphate + H+ + Octadecanoate (n-C18:0) in the periplasm. Lysophospholipase L1 (2-acylglycerophosphotidate, n-C18:0) (periplasm) (EC 3.1.1.5), encoded by Y7U_RS02540. MetaNetX MNXR101146.
- H2O + Phosphatidylglycerol (dioctadecanoyl, n-C18:0) => 1-Acyl-sn-glycero-3-phosphoglycerol (n-C18:0) + H+ + Octadecanoate (n-C18:0) in the periplasm. Phospholipase A2 (phosphatidylglycerol, n-C18:0) (periplasm), encoded by Y7U_RS17950. MetaNetX MNXR103008.
- 1-Acyl-sn-glycero-3-phosphoglycerol (n-C18:0) + H2O => Glycerophosphoglycerol + H+ + Octadecanoate (n-C18:0) in the periplasm. Lysophospholipase L1 (2-acylglycerophosphoglycerol, n-C18:0) (periplasm), encoded by Y7U_RS02540. MetaNetX MNXR101160.
- H2O + Phosphatidylglycerol (dioctadecanoyl, n-C18:0) => 2-Acyl-sn-glycero-3-phosphoglycerol (n-C18:0) + H+ + Octadecanoate (n-C18:0) in the periplasm. Phospholipase A1 (phosphatidylglycerol, n-C18:0) (periplasm), encoded by Y7U_RS17950. MetaNetX MNXR102986.
- 2 Phosphatidylglycerol (dioctadec-11-enoyl, n-C18:1) <=> Cardiolipin (tetraoctadec-11-enoyl, n-C18:1) + Glycerol in the periplasm. Cardiolipin synthase (periplasmic, n-C18:1), encoded by Y7U_RS04105 or cls. MetaNetX MNXR96788.
- Cardiolipin (tetraoctadec-11-enoyl, n-C18:1) + H2O => H+ + 1,2-dioctadec-11-enoyl-sn-glycerol 3-phosphate + Phosphatidylglycerol (dioctadec-11-enoyl, n-C18:1) in the periplasm. Cardiolipin hydrolase (periplasm, n-C18:1), no gene assigned. MetaNetX MNXR96780.
- H2O + 1,2-dioctadec-11-enoyl-sn-glycerol 3-phosphate => 1,2-Diacyl-sn-glycerol (dioctadec-11-enoyl, n-C18:1) + Phosphate in the periplasm. Phosphatidate phosphatase (periplasmic, n-C18:1), encoded by Y7U_RS06700. MetaNetX MNXR102356.
- H2O + 1,2-dioctadec-11-enoyl-sn-glycerol 3-phosphate => 2-octadec-11-enoyl-sn-glycerol 3-phosphate + Octadecenoate (n-C18:1) in the periplasm. Phospholipase A1 (phosphatidate, n-C18:1) (periplasm), encoded by Y7U_RS17950. MetaNetX MNXR102973.
- H2O + 1,2-dioctadec-11-enoyl-sn-glycerol 3-phosphate => 1-octadec-11-enoyl-sn-glycerol 3-phosphate + H+ + Octadecenoate (n-C18:1) in the periplasm. Phospholipase A2 (phosphatidate, n-C18:1) (periplasm), encoded by Y7U_RS17950. MetaNetX MNXR102995.
- 1-octadec-11-enoyl-sn-glycerol 3-phosphate + H2O => Glycerol 3-phosphate + H+ + Octadecenoate (n-C18:1) in the periplasm. Lysophospholipase L1 (2-acylglycerophosphotidate, n-C18:1) (periplasm), encoded by Y7U_RS02540. MetaNetX MNXR101147.
- H2O + Phosphatidylglycerol (dioctadec-11-enoyl, n-C18:1) => 1-Acyl-sn-glycero-3-phosphoglycerol (n-C18:1) + H+ + Octadecenoate (n-C18:1) in the periplasm. Phospholipase A2 (phosphatidylglycerol, n-C18:1) (periplasm), encoded by Y7U_RS17950. MetaNetX MNXR103009.
- 1-Acyl-sn-glycero-3-phosphoglycerol (n-C18:1) + H2O => Glycerophosphoglycerol + H+ + Octadecenoate (n-C18:1) in the periplasm. Lysophospholipase L1 (2-acylglycerophosphoglycerol, n-C18:1) (periplasm), encoded by Y7U_RS02540. MetaNetX MNXR101161.
- H2O + Phosphatidylglycerol (dioctadec-11-enoyl, n-C18:1) => 2-Acyl-sn-glycero-3-phosphoglycerol (n-C18:1) + H+ + Octadecenoate (n-C18:1) in the periplasm. Phospholipase A1 (phosphatidylglycerol, n-C18:1) (periplasm), encoded by Y7U_RS17950. MetaNetX MNXR102987.
- H2O + Phosphatidylglycerophosphate (ditetradec-7-enoyl, n-C14:1) => Phosphatidylglycerol (ditetradec-7-enoyl, n-C14:1) + Phosphate in the periplasm. Phosphatidylglycerol phosphate phosphatase (periplasm, n-C14:1), encoded by Y7U_RS02155 or Y7U_RS06700. MetaNetX MNXR102562.
- H2O + Phosphatidylethanolamine (didodecanoyl, n-C12:0) => 2-Acyl-sn-glycero-3-phosphoethanolamine (n-C12:0) + Dodecanoate (n-C12:0) + H+ in the periplasm. Phospholipase A1 (phosphatidylethanolamine, n-C12:0) (periplasm), encoded by Y7U_RS17950. MetaNetX MNXR102974.
- H2O + Phosphatidylethanolamine (ditetradecanoyl, n-C14:0) => 2-Acyl-sn-glycero-3-phosphoethanolamine (n-C14:0) + H+ + Tetradecanoate (n-C14:0) in the periplasm. Phospholipase A1 (phosphatidylethanolamine, n-C14:0) (periplasm), encoded by Y7U_RS17950. MetaNetX MNXR102975.
- H2O + Phosphatidylethanolamine (ditetradec-7-enoyl, n-C14:1) => 2-Acyl-sn-glycero-3-phosphoethanolamine (n-C14:1) + H+ + Tetradecenoate (n-C14:1) in the periplasm. Phospholipase A1 (phosphatidylethanolamine, n-C14:1) (periplasm), encoded by Y7U_RS17950. MetaNetX MNXR102976.
- H2O + Phosphatidylethanolamine (dihexadecanoyl, n-C16:0) => 2-Acyl-sn-glycero-3-phosphoethanolamine (n-C16:0) + H+ + Hexadecanoate (n-C16:0) in the periplasm. Phospholipase A1 (phosphatidylethanolamine, n-C16:0) (periplasm) (EC 3.1.1.32), encoded by Y7U_RS17950. MetaNetX MNXR102977.
- H2O + Phosphatidylethanolamine (dihexadec-9enoyl, n-C16:1) => 2-Acyl-sn-glycero-3-phosphoethanolamine (n-C16:1) + H+ + Hexadecenoate (n-C16:1) in the periplasm. Phospholipase A1 (phosphatidylethanolamine, n-C16:1) (periplasm), encoded by Y7U_RS17950. MetaNetX MNXR102978.
- H2O + Phosphatidylethanolamine (dioctadecanoyl, n-C18:0) => 2-Acyl-sn-glycero-3-phosphoethanolamine (n-C18:0) + H+ + Octadecanoate (n-C18:0) in the periplasm. Phospholipase A1 (phosphatidylethanolamine, n-C18:0) (periplasm) (EC 3.1.1.32), encoded by Y7U_RS17950. MetaNetX MNXR102979.
- H2O + Phosphatidylethanolamine (dioctadec-11-enoyl, n-C18:1) => 2-Acyl-sn-glycero-3-phosphoethanolamine (n-C18:1) + H+ + Octadecenoate (n-C18:1) in the periplasm. Phospholipase A1 (phosphatidylethanolamine, n-C18:1) (periplasm), encoded by Y7U_RS17950. MetaNetX MNXR102980.
- H2O + Phosphatidylglycerophosphate (dioctadecanoyl, n-C18:0) => Phosphatidylglycerol (dioctadecanoyl, n-C18:0) + Phosphate in the periplasm. Phosphatidylglycerol phosphate phosphatase (periplasm, n-C18:0) (EC 3.1.3.27), encoded by Y7U_RS02155 or Y7U_RS06700. MetaNetX MNXR102566.
- H2O + Phosphatidylethanolamine (dioctadec-11-enoyl, n-C18:1) => 1-Acyl-sn-glycero-3-phosphoethanolamine (n-C18:1) + H+ + Octadecenoate (n-C18:1) in the periplasm. Phospholipase A2 (phosphatidylethanolamine, n-C18:1) (periplasm), encoded by Y7U_RS17950. MetaNetX MNXR103002.
- 1-Acyl-sn-glycero-3-phosphoethanolamine (n-C18:1) + H2O => Sn-Glycero-3-phosphoethanolamine + H+ + Octadecenoate (n-C18:1) in the periplasm. Lysophospholipase L1 (2-acylglycerophosphoethanolamine, n-C18:1) (periplasm), encoded by Y7U_RS02540. MetaNetX MNXR101154.
- Sn-Glycero-3-phosphoethanolamine + H2O => Ethanolamine + Glycerol 3-phosphate + H+ in the periplasm. Glycerophosphodiester phosphodiesterase (Glycerophosphoethanolamine) (EC 3.1.4.46, 3.1.4.2), encoded by glpQ. Rhea 29320, 29322; KEGG R01470; MetaNetX MNXR100411.
- H2O + Phosphatidylglycerophosphate (dioctadec-11-enoyl, n-C18:1) => Phosphatidylglycerol (dioctadec-11-enoyl, n-C18:1) + Phosphate in the periplasm. Phosphatidylglycerol phosphate phosphatase (periplasm, n-C18:1) (EC 3.1.3.27), encoded by Y7U_RS02155 or Y7U_RS06700. MetaNetX MNXR102567.
- H2O + Phosphatidylglycerophosphate (dihexadecanoyl, n-C16:0) => Phosphatidylglycerol (dihexadecanoyl, n-C16:0) + Phosphate in the periplasm. Phosphatidylglycerol phosphate phosphatase (periplasm, n-C16:0) (EC 3.1.3.27), encoded by Y7U_RS02155 or Y7U_RS06700. MetaNetX MNXR102563.
- H2O + Phosphatidylglycerophosphate (dihexadec-9-enoyl, n-C16:1) => Phosphatidylglycerol (dihexadec-9-enoyl, n-C16:1) + Phosphate in the periplasm. Phosphatidylglycerol phosphate phosphatase (periplasm, n-C16:1) (EC 3.1.3.27), encoded by Y7U_RS02155 or Y7U_RS06700. MetaNetX MNXR102565.
- H2O + Phosphatidylglycerophosphate (didodecanoyl, n-C12:0) => Phosphatidylglycerol (didodecanoyl, n-C12:0) + Phosphate in the periplasm. Phosphatidylglycerol phosphate phosphatase (periplasm, n-C14:0) (EC 3.1.3.27), encoded by Y7U_RS02155 or Y7U_RS06700. MetaNetX MNXR102560.
- H2O + Phosphatidylethanolamine (didodecanoyl, n-C12:0) => 1-Acyl-sn-glycero-3-phosphoethanolamine (n-C12:0) + Dodecanoate (n-C12:0) + H+ in the periplasm. Phospholipase A2 (phosphatidylethanolamine, n-C12:0) (periplasm), encoded by Y7U_RS17950. MetaNetX MNXR102996.
- 1-Acyl-sn-glycero-3-phosphoethanolamine (n-C12:0) + H2O => Dodecanoate (n-C12:0) + Sn-Glycero-3-phosphoethanolamine + H+ in the periplasm. Lysophospholipase L1 (2-acylglycerophosphoethanolamine, n-C12:0) (periplasm), encoded by Y7U_RS02540. MetaNetX MNXR101148.
- H2O + Phosphatidylethanolamine (ditetradecanoyl, n-C14:0) => 1-Acyl-sn-glycero-3-phosphoethanolamine (n-C14:0) + H+ + Tetradecanoate (n-C14:0) in the periplasm. Phospholipase A2 (phosphatidylethanolamine, n-C14:0) (periplasm), encoded by Y7U_RS17950. MetaNetX MNXR102997.
- 1-Acyl-sn-glycero-3-phosphoethanolamine (n-C14:0) + H2O => Sn-Glycero-3-phosphoethanolamine + H+ + Tetradecanoate (n-C14:0) in the periplasm. Lysophospholipase L1 (2-acylglycerophosphoethanolamine, n-C14:0) (periplasm), encoded by Y7U_RS02540. MetaNetX MNXR101149.
- H2O + Phosphatidylethanolamine (ditetradec-7-enoyl, n-C14:1) => 1-Acyl-sn-glycero-3-phosphoethanolamine (n-C14:1) + H+ + Tetradecenoate (n-C14:1) in the periplasm. Phospholipase A2 (phosphatidylethanolamine, n-C14:1) (periplasm), encoded by Y7U_RS17950. MetaNetX MNXR102998.
- 1-Acyl-sn-glycero-3-phosphoethanolamine (n-C14:1) + H2O => Sn-Glycero-3-phosphoethanolamine + H+ + Tetradecenoate (n-C14:1) in the periplasm. Lysophospholipase L1 (2-acylglycerophosphoethanolamine, n-C14:1) (periplasm), encoded by Y7U_RS02540. MetaNetX MNXR101150.
- H2O + Phosphatidylethanolamine (dihexadecanoyl, n-C16:0) => 1-Acyl-sn-glycero-3-phosphoethanolamine (n-C16:0) + H+ + Hexadecanoate (n-C16:0) in the periplasm. Phospholipase A2 (phosphatidylethanolamine, n-C16:0) (periplasm), encoded by Y7U_RS17950. MetaNetX MNXR102999.
- 1-Acyl-sn-glycero-3-phosphoethanolamine (n-C16:0) + H2O => Sn-Glycero-3-phosphoethanolamine + H+ + Hexadecanoate (n-C16:0) in the periplasm. Lysophospholipase L1 (2-acylglycerophosphoethanolamine, n-C16:0) (periplasm), encoded by Y7U_RS02540. Rhea 40891, 40893; MetaNetX MNXR101151.
- H2O + Phosphatidylethanolamine (dihexadec-9enoyl, n-C16:1) => 1-Acyl-sn-glycero-3-phosphoethanolamine (n-C16:1) + H+ + Hexadecenoate (n-C16:1) in the periplasm. Phospholipase A2 (phosphatidylethanolamine, n-C16:1) (periplasm), encoded by Y7U_RS17950. MetaNetX MNXR103000.
- 1-Acyl-sn-glycero-3-phosphoethanolamine (n-C16:1) + H2O => Sn-Glycero-3-phosphoethanolamine + H+ + Hexadecenoate (n-C16:1) in the periplasm. Lysophospholipase L1 (2-acylglycerophosphoethanolamine, n-C16:1) (periplasm), encoded by Y7U_RS02540. MetaNetX MNXR101152.
- H2O + Phosphatidylethanolamine (dioctadecanoyl, n-C18:0) => 1-Acyl-sn-glycero-3-phosphoethanolamine (n-C18:0) + H+ + Octadecanoate (n-C18:0) in the periplasm. Phospholipase A2 (phosphatidylethanolamine, n-C18:0) (periplasm), encoded by Y7U_RS17950. MetaNetX MNXR143296.
- 1-Acyl-sn-glycero-3-phosphoethanolamine (n-C18:0) + H2O => Sn-Glycero-3-phosphoethanolamine + H+ + Octadecanoate (n-C18:0) in the periplasm. Lysophospholipase L1 (2-acylglycerophosphoethanolamine, n-C18:0) (periplasm), encoded by Y7U_RS02540. MetaNetX MNXR143196.
- H+ + Cis-hexadec-9-enoyl-[acyl-carrier protein] (n-C16:1) + Phosphate => Acyl carrier protein + Hexadecanoyl-phosphate (n-C16:1) in the cytosol. Acyl-(acyl carrier protein):phosphate acyltransferase (C16:1), encoded by Y7U_RS05710 and Y7U_RS05690. MetaNetX MNXR95399.
- H2O + Hexadecanoyl-phosphate (n-C16:1) => 2 H+ + Hexadecenoate (n-C16:1) + Phosphate in the cytosol. Acylphosphatase (C16:1), encoded by Y7U_RS05030. MetaNetX MNXR95880.
- 2-Acyl-sn-glycero-3-phosphoethanolamine (n-C16:1) + ATP + Hexadecenoate (n-C16:1) => AMP + Phosphatidylethanolamine (dihexadec-9enoyl, n-C16:1) + Diphosphate in the cytosol. 2-acyl-glycerophospho-ethanolamine acyltransferase (n-C16:1), encoded by Y7U_RS14740. MetaNetX MNXR94761.
- 2-Acyl-sn-glycero-3-phosphoglycerol (n-C16:1) + ATP + Hexadecenoate (n-C16:1) => AMP + Phosphatidylglycerol (dihexadec-9-enoyl, n-C16:1) + Diphosphate in the cytosol. 2-acyl-glycerophospho-glycerol acyltransferase (n-C16:1), encoded by Y7U_RS14740. MetaNetX MNXR94775.
- H+ + Octadecanoyl-ACP (n-C18:0ACP) + Phosphate => Acyl carrier protein + Octadecanoyl-phosphate (n-C18:0) in the cytosol. Acyl-(acyl carrier protein):phosphate acyltransferase (C18:0), encoded by Y7U_RS05710 and Y7U_RS05690. MetaNetX MNXR95400.
- H2O + Octadecanoyl-phosphate (n-C18:0) => 2 H+ + Octadecanoate (n-C18:0) + Phosphate in the cytosol. Acylphosphatase (C18:0), encoded by Y7U_RS05030. MetaNetX MNXR95881.
- 2-Acyl-sn-glycero-3-phosphoethanolamine (n-C18:0) + ATP + Octadecanoate (n-C18:0) => AMP + Phosphatidylethanolamine (dioctadecanoyl, n-C18:0) + Diphosphate in the cytosol. 2-acyl-glycerophospho-ethanolamine acyltransferase (n-C18:0) (EC 2.3.1.40), encoded by Y7U_RS14740. MetaNetX MNXR94762.
- 2-Acyl-sn-glycero-3-phosphoglycerol (n-C18:0) + ATP + Octadecanoate (n-C18:0) => AMP + Phosphatidylglycerol (dioctadecanoyl, n-C18:0) + Diphosphate in the cytosol. 2-acyl-glycerophospho-glycerol acyltransferase (n-C18:0), encoded by Y7U_RS14740. MetaNetX MNXR94776.
- H+ + Cis-octadec-11-enoyl-[acyl-carrier protein] (n-C18:1) + Phosphate => Acyl carrier protein + Octadecanoyl-phosphate (n-C18:1) in the cytosol. Acyl-(acyl carrier protein):phosphate acyltransferase (C18:1), encoded by Y7U_RS05710 and Y7U_RS05690. MetaNetX MNXR95401.
- H2O + Octadecanoyl-phosphate (n-C18:1) => 2 H+ + Octadecenoate (n-C18:1) + Phosphate in the cytosol. Acylphosphatase (C18:1), encoded by Y7U_RS05030. MetaNetX MNXR95882.
- 2-Acyl-sn-glycero-3-phosphoethanolamine (n-C18:1) + ATP + Octadecenoate (n-C18:1) => AMP + Phosphatidylethanolamine (dioctadec-11-enoyl, n-C18:1) + Diphosphate in the cytosol. 2-acyl-glycerophospho-ethanolamine acyltransferase (n-C18:1), encoded by Y7U_RS14740. MetaNetX MNXR94763.
- 2-Acyl-sn-glycero-3-phosphoglycerol (n-C18:1) + ATP + Octadecenoate (n-C18:1) => AMP + Phosphatidylglycerol (dioctadec-11-enoyl, n-C18:1) + Diphosphate in the cytosol. 2-acyl-glycerophospho-glycerol acyltransferase (n-C18:1), encoded by Y7U_RS14740. MetaNetX MNXR94777.
- 2-dodecanoyl-sn-glycerol 3-phosphate + H2O => Dodecanoate (n-C12:0) + Glycerol 3-phosphate + 2 H+ in the cytosol. Lysophospholipase L2 (2-acylglycerophosphotidate, n-C12:0) (EC 3.1.1.5), encoded by Y7U_RS17930. MetaNetX MNXR101162.
- 2-tetradecanoyl-sn-glycerol 3-phosphate + H2O => Glycerol 3-phosphate + 2 H+ + Tetradecanoate (n-C14:0) in the cytosol. Lysophospholipase L2 (2-acylglycerophosphotidate, n-C14:0) (EC 3.1.1.5), encoded by Y7U_RS17930. MetaNetX MNXR101163.
- 2-tetradec-7-enoyl-sn-glycerol 3-phosphate + H2O => Glycerol 3-phosphate + 2 H+ + Tetradecenoate (n-C14:1) in the cytosol. Lysophospholipase L2 (2-acylglycerophosphotidate, n-C14:1) (EC 3.1.1.5), encoded by Y7U_RS17930. MetaNetX MNXR101164.
- 2-hexadecanoyl-sn-glycerol 3-phosphate + H2O => Glycerol 3-phosphate + 2 H+ + Hexadecanoate (n-C16:0) in the cytosol. Lysophospholipase L2 (2-acylglycerophosphotidate, n-C16:0) (EC 3.1.1.5), encoded by Y7U_RS17930. MetaNetX MNXR101165.
- 2-hexadec-9-enoyl-sn-glycerol 3-phosphate + H2O => Glycerol 3-phosphate + 2 H+ + Hexadecenoate (n-C16:1) in the cytosol. Lysophospholipase L2 (2-acylglycerophosphotidate, n-C16:1), encoded by Y7U_RS17930. MetaNetX MNXR101166.
- 2-octadecanoyl-sn-glycerol 3-phosphate + H2O => Glycerol 3-phosphate + 2 H+ + Octadecanoate (n-C18:0) in the cytosol. Lysophospholipase L2 (2-acylglycerophosphotidate, n-C18:0) (EC 3.1.1.5), encoded by Y7U_RS17930. MetaNetX MNXR101167.
- 2-octadec-11-enoyl-sn-glycerol 3-phosphate + H2O => Glycerol 3-phosphate + 2 H+ + Octadecenoate (n-C18:1) in the cytosol. Lysophospholipase L2 (2-acylglycerophosphotidate, n-C18:1), encoded by Y7U_RS17930. MetaNetX MNXR101168.
- 2-Acyl-sn-glycero-3-phosphoethanolamine (n-C12:0) + H2O => Dodecanoate (n-C12:0) + Sn-Glycero-3-phosphoethanolamine + H+ in the cytosol. Lysophospholipase L2 (2-acylglycerophosphoethanolamine, n-C12:0), encoded by Y7U_RS17930. MetaNetX MNXR101183.
- 2-Acyl-sn-glycero-3-phosphoethanolamine (n-C14:0) + H2O => Sn-Glycero-3-phosphoethanolamine + H+ + Tetradecanoate (n-C14:0) in the cytosol. Lysophospholipase L2 (2-acylglycerophosphoethanolamine, n-C14:0), encoded by Y7U_RS17930. MetaNetX MNXR101184.
- 2-Acyl-sn-glycero-3-phosphoethanolamine (n-C14:1) + H2O => Sn-Glycero-3-phosphoethanolamine + H+ + Tetradecenoate (n-C14:1) in the cytosol. Lysophospholipase L2 (2-acylglycerophosphoethanolamine, n-C14:1), encoded by Y7U_RS17930. MetaNetX MNXR101185.
- 2-Acyl-sn-glycero-3-phosphoethanolamine (n-C16:0) + H2O => Sn-Glycero-3-phosphoethanolamine + H+ + Hexadecanoate (n-C16:0) in the cytosol. Lysophospholipase L2 (2-acylglycerophosphoethanolamine, n-C16:0) (EC 3.1.1.5), encoded by Y7U_RS17930. MetaNetX MNXR101186.
- 2-Acyl-sn-glycero-3-phosphoethanolamine (n-C16:1) + H2O => Sn-Glycero-3-phosphoethanolamine + H+ + Hexadecenoate (n-C16:1) in the cytosol. Lysophospholipase L2 (2-acylglycerophosphoethanolamine, n-C16:1), encoded by Y7U_RS17930. MetaNetX MNXR101187.
- 2-Acyl-sn-glycero-3-phosphoethanolamine (n-C18:0) + H2O => Sn-Glycero-3-phosphoethanolamine + H+ + Octadecanoate (n-C18:0) in the cytosol. Lysophospholipase L2 (2-acylglycerophosphoethanolamine, n-C18:0) (EC 3.1.1.5), encoded by Y7U_RS17930. MetaNetX MNXR101188.
- 2-Acyl-sn-glycero-3-phosphoethanolamine (n-C18:1) + H2O => Sn-Glycero-3-phosphoethanolamine + H+ + Octadecenoate (n-C18:1) in the cytosol. Lysophospholipase L2 (2-acylglycerophosphoethanolamine, n-C18:1), encoded by Y7U_RS17930. MetaNetX MNXR101189.
- 2-Acyl-sn-glycero-3-phosphoglycerol (n-C12:0) + H2O => Dodecanoate (n-C12:0) + Glycerophosphoglycerol + H+ in the cytosol. Lysophospholipase L2 (2-acylglycerophosphoglycerol, n-C12:0), encoded by Y7U_RS17930. MetaNetX MNXR101190.
- 2-Acyl-sn-glycero-3-phosphoglycerol (n-C14:0) + H2O => Glycerophosphoglycerol + H+ + Tetradecanoate (n-C14:0) in the cytosol. Lysophospholipase L2 (2-acylglycerophosphoglycerol, n-C14:0), encoded by Y7U_RS17930. MetaNetX MNXR101191.
- 2-Acyl-sn-glycero-3-phosphoglycerol (n-C14:1) + H2O => Glycerophosphoglycerol + H+ + Tetradecenoate (n-C14:1) in the cytosol. Lysophospholipase L2 (2-acylglycerophosphoglycerol, n-C14:1), encoded by Y7U_RS17930. MetaNetX MNXR101192.
- 2-Acyl-sn-glycero-3-phosphoglycerol (n-C16:0) + H2O => Glycerophosphoglycerol + H+ + Hexadecanoate (n-C16:0) in the cytosol. Lysophospholipase L2 (2-acylglycerophosphoglycerol, n-C16:0), encoded by Y7U_RS17930. MetaNetX MNXR101193.
- 2-Acyl-sn-glycero-3-phosphoglycerol (n-C16:1) + H2O => Glycerophosphoglycerol + H+ + Hexadecenoate (n-C16:1) in the cytosol. Lysophospholipase L2 (2-acylglycerophosphoglycerol, n-C16:1), encoded by Y7U_RS17930. MetaNetX MNXR101194.
- 2-Acyl-sn-glycero-3-phosphoglycerol (n-C18:0) + H2O => Glycerophosphoglycerol + H+ + Octadecanoate (n-C18:0) in the cytosol. Lysophospholipase L2 (2-acylglycerophosphoglycerol, n-C18:0), encoded by Y7U_RS17930. MetaNetX MNXR101195.
- 2-Acyl-sn-glycero-3-phosphoglycerol (n-C18:1) + H2O => Glycerophosphoglycerol + H+ + Octadecenoate (n-C18:1) in the cytosol. Lysophospholipase L2 (2-acylglycerophosphoglycerol, n-C18:1), encoded by Y7U_RS17930. MetaNetX MNXR101196.